hsa-miR-424-3p
Homo sapiens, DIANA-TarBase

Experimentally supported targets (37):
- ZFTA (zinc finger translocation associated)
- SPTAN1 (spectrin alpha, non-erythrocytic 1)
- RASA1 (RAS p21 protein activator 1)
- PLIN5 (perilipin 5)
- FRMD6 (FERM domain containing 6)
- BTG1 (BTG anti-proliferation factor 1)
- GSK3B (glycogen synthase kinase 3 beta)
- TCF25 (TCF25 ribosome quality control complex subunit)
- IFT54 (intraflagellar transport 54)
- GATAD2B (GATA zinc finger domain containing 2B)
- CCNA2 (cyclin A2)
- THADA (THADA armadillo repeat containing)
- TLE5 (TLE family member 5, transcriptional modulator)
- UQCRH (ubiquinol-cytochrome c reductase hinge protein)
- HNRNPA0 (heterogeneous nuclear ribonucleoprotein A0)
- ZNF148 (zinc finger protein 148)
- GPATCH11 (G-patch domain containing 11)
- RAB23 (RAB23, member RAS oncogene family)
- DDR2 (discoidin domain receptor tyrosine kinase 2)
- PHC3 (polyhomeotic homolog 3)
- ARHGAP12 (Rho GTPase activating protein 12)
- TOP2B (DNA topoisomerase II beta)
- NTN4 (netrin 4)
- RSF1 (remodeling and spacing factor 1)
- MRFAP1 (Morf4 family associated protein 1)
- SECISBP2L (SECIS binding protein 2 like)
- NUFIP2 (nuclear FMR1 interacting protein 2)
- ZMYM2 (zinc finger MYM-type containing 2)
- RO60 (Ro60, Y RNA binding protein)
- VIM (vimentin)
- ACSL4 (acyl-CoA synthetase long chain family member 4)
- MARCHF6 (membrane associated ring-CH-type finger 6)
- NF1 (neurofibromin 1)
- SPECC1L (sperm antigen with calponin homology and coiled-coil domains 1 like)
- NDUFS1 (NADH:ubiquinone oxidoreductase core subunit S1)
- CD47 (CD47 molecule)
- NUP214 (nucleoporin 214)
